Dihydrolipoyl-AMP
KEGG compound C22161

[Properties]
Formula: C18H28N5O8PS2
Exact mass: 537.1117
Mol weight: 537.55

[Reactions]
ATP + Dihydrolipoate <=> Dihydrolipoyl-AMP + Diphosphate (R12434)
Dihydrolipoyl-AMP + Lipoyl-carrier protein E2 <=> Enzyme N6-(lipoyl)lysine + AMP + 2 H+ (R12435)

[Pathways]
Lipoic acid metabolism (map00785)
Metabolic pathways (map01100)

[Cross-references]
PubChem: 405226352
